Pathway figure: KEGG analysis for signaling pathways
Paper: Transcriptome Analysis Revealed Inflammation Is Involved in the Impairment of Human Umbilical Vein Endothelial Cells Induced by Post-hemorrhagic Shock Mesenteric Lymph. Qi Wang, et al. Front Immunol. 2020;11:1717. PMC7509150, F5
Automatic matches of the figure's words to Homo sapiens gene names (unchecked): SI, LAT, ATM, BLNK, LYN, BCR, TRADD, XIAP, LBP, CD14, TIRAP, LPA, CD40, TRAF3, TRAF2, TRAF6, LTA, LTB, FADD, CXCL1, TH, JUN, FOS, MMP3, LIF, TNF, NOD2, SELE, NPB

Caption: KEGG analysis for signaling pathways. The red box indicates that the up-regulated genes (PHSML vs NML). (A) NOD like receptor signaling pathway. (B) NF-κB signaling pathway. (C) TNF signaling pathway.
